A human gene variant entry

## Variations
* mutations; OmimVar: 608183

## Networks
* Glycosaminoglycan biosynthesis (nt06029)

## Diseases
* Temtamy preaxial brachydactyly syndrome (H01497)

The variant described above: CHSY1 mutation
KEGG variant 22856v1, Homo sapiens
Type: Loss of function
Gene: CHSY1  chondroitin sulfate synthase 1

## References
* Li Y et al. Temtamy preaxial brachydactyly syndrome is caused by loss-of-function mutations in chondroitin synthase 1, a potential target of BMP signaling. Am J Hum Genet 87:757-67 (2010) doi:10.1016/j.ajhg.2010.10.003
